3-hydroxyoctanoyl-acp (cpd16857) in ModelSEED biochemistry

formula C8H15O2RS, charge 0

Formed in:
- NADPH + H+ + 3-oxooctanoyl-acp <=> NADP + 3-hydroxyoctanoyl-acp (rxn12940)
Consumed in:
- 3-hydroxyoctanoyl-acp <=> H2O + (2E)-Octenoyl-[acp] (rxn12929)